RHEA:40807: 1-(9Z-octadecenoyl)-sn-glycero-3-phosphocholine + H2O = sn-glycerol 3-phosphocholine + (9Z)-octadecenoate + H(+)

Participants:
- 1-(9Z-octadecenoyl)-sn-glycero-3-phosphocholine [1-O-oleoyl-sn-glycero-3-phosphocholine]: CHEBI:28610; formula C26H52NO7P, charge 0; SMILES CCCCCCCC/C=C\CCCCCCCC(=O)OC[C@@H](O)COP(=O)([O-])OCC[N+](C)(C)C
- H2O [water]: CHEBI:15377; formula H2O, charge 0; SMILES O
- sn-glycerol 3-phosphocholine [choline alfoscerate]: CHEBI:16870; formula C8H20NO6P, charge 0; SMILES C[N+](C)(C)CCOP(=O)([O-])OC[C@H](O)CO
- (9Z)-octadecenoate [oleate]: CHEBI:30823; formula C18H33O2, charge -1; SMILES CCCCCCCC/C=C\CCCCCCCC(=O)[O-]
- H(+) [hydron]: CHEBI:15378; formula H, charge 1; SMILES [H+]
Reaction SMILES (left to right): CCCCCCCC/C=C\CCCCCCCC(=O)OC[C@@H](O)COP(=O)([O-])OCC[N+](C)(C)C.[H]O[H]>>C[N+](C)(C)CCOP(=O)([O-])OC[C@H](O)CO.CCCCCCCC/C=C\CCCCCCCC(=O)[O-].[H+]
Status: approved, chemically balanced.

Enzymes curated in Swiss-Prot (9 proteins, 4 organisms):
- Homo sapiens (Human): PNPLA7, Patatin-like phospholipase domain-containing protein 7 (Q6ZV29; physiological direction left-to-right; by similarity); ASPG, 60 kDa lysophospholipase (Q86U10; physiological direction left-to-right; by similarity); PNPLA6, Patatin-like phospholipase domain-containing protein 6 (Q8IY17; physiological direction left-to-right; experimental; PMID:11927584)
- Mus musculus (Mouse): Aspg, 60 kDa lysophospholipase (A0JNU3; physiological direction left-to-right; by similarity); Pnpla7, Patatin-like phospholipase domain-containing protein 7 (A2AJ88; physiological direction left-to-right; experimental; PMID:28887301); Pnpla6, Patatin-like phospholipase domain-containing protein 6 (Q3TRM4; physiological direction left-to-right; by similarity)
- Rattus norvegicus (Rat): Aspg, 60 kDa lysophospholipase (O88202; physiological direction left-to-right; experimental; PMID:8119970); Pnpla7, Patatin-like phospholipase domain-containing protein 7 (Q5BK26; physiological direction left-to-right; by similarity)
- Pongo abelii (Sumatran orangutan) (Pongo pygmaeus abelii): PNPLA6, Patatin-like phospholipase domain-containing protein 6 (Q5RDS0; physiological direction left-to-right; by similarity)

Literature: PMID:38447580, PMID:28887301, PMID:8119970, PMID:11927584
